MNXR192936: oxazoline synthase

Reaction: a [protein]-(L-amino acyl-L-cysteine) + ATP = a [protein]-(1S,4R)-2-(C-substituted-aminomethyl)-4-acyl-2-thiazoline + H(+) + ADP + phosphate
Mass and charge balanced.
Compounds:
- a [protein]-(L-amino acyl-L-cysteine) (MNXM1134678; metacycM:Protein-L-amino-acid-L-cysteine), C5H7N2O2S*3, charge 0, SMILES [*]N[C@@H]([*])C(=O)N[C@@H](CS)C([*])=O
- ATP (MNXM3; chebi:30616), C10H12N5O13P3, charge -4, SMILES NC1=NC=NC2=C1N=CN2[C@@H]1O[C@H](COP(=O)([O-])OP(=O)([O-])OP(=O)([O-])[O-])[C@@H](O)[C@H]1O
- a [protein]-(1S,4R)-2-(C-substituted-aminomethyl)-4-acyl-2-thiazoline (MNXM1134693; metacycM:Protein-Thiazoline), C5H5N2OS*3, charge 0, SMILES [*]N[C@@H]([*])C1=N[C@H](C([*])=O)CS1
- H(+) (MNXM1; mnx:PROTON), H, charge 1, SMILES [H+]
- ADP (MNXM40333; chebi:456216), C10H12N5O10P2, charge -3, SMILES NC1=NC=NC2=C1N=CN2[C@@H]1O[C@H](COP(=O)([O-])OP(=O)([O-])[O-])[C@@H](O)[C@H]1O
- phosphate (MNXM9; chebi:43474), HO4P, charge -2, SMILES [H]OP(=O)([O-])[O-]
EC numbers: 6.2.2.2 (oxazoline synthase); 6.2.2.3 (thiazoline synthase)

The same reaction in each source database:
- MetaCyc RXN-21181: ATP + a [protein]-(L-amino acyl-L-cysteine) => ADP + phosphate + a [protein]-(1S,4R)-2-(C-substituted-aminomethyl)-4-acyl-2-thiazoline + H+
